Regulon: CueR regulon
Species: Roseobacter sp. MED193
Database: RegPrecise 3
Biological process: Copper resistance
Effector: Copper ion, (Cu+)
Regulator family: MerR
Regulator locus tag: MED193_02425, MED193_18164
Regulog: CueR - Rhodobacterales
Regulator type: Transcription factor
Regulation mode: activator (repressor)
Size: 4 genes in 2 operons
Method: comparative genomics reconstruction; positions are relative to the first gene's start codon

Regulated operons:
- copA-cueR. Site: ACCTTCCGGTAACTGGAAGCC at -36 (score 4.7). Genes: copA (MED193_02420): Copper-translocating P-type ATPase (EC 3.6.3.4); cueR (MED193_02425): Copper-responsive transcriptional regulator, MerR family.
- copA-cueR. Site: ACCTTCCCCTAACTGGAGGCC at -62 (score 5). Genes: copA (MED193_18159): Copper-translocating P-type ATPase (EC 3.6.3.4); cueR (MED193_18164): Copper-responsive transcriptional regulator, MerR family.
